Relations of Homo sapiens ANKFY1 in Comparative Toxicogenomics Database, through Pathway Commons
Pathway Commons computed the links between genes from records about chemicals. Many just mean that two genes share a chemical or a treatment in the cited papers.

ANKFY1 has its expression controlled by FGF2 [PMID 37664457]; INS [PMID 28628672].
ANKFY1 has its state changed by AQP7 [PMID 11972053, 32406909]; AQP9 [PMID 11972053, 19341753, 32406909]; AS3MT [PMID 28537708, 32406909]; CTSL [PMID 23968587, 32406909]; GSTO1 [PMID 16930657, 32406909]; PNP [PMID 12928150, 19248796, 32406909]; SLCO1B1 [PMID 16479312, 32406909].
ANKFY1 is affected by 2-methylcholine [PMID 21179406]; 3-isobutyl-1-methyl-7H-xanthine [PMID 28628672]; 4,4'-sulfonyldiphenol [PMID 28628672, 31601247]; Bisphenol B [PMID 34186270]; CGP 52608 [PMID 28238834]; FR900359 [PMID 37730182]; N(alpha)-methyl-L-tryptophan [PMID 31054353]; Resveratrol [PMID 23557933]; acrolein [PMID 32699268]; acrylamide [PMID 32763439]; aflatoxin B1 [PMID 30157460]; all-trans-retinoic acid [PMID 33167477]; alpha-pinene [PMID 32699268]; arsenite(3-) [PMID 32406909]; atrazine [PMID 22378314]; benzene [PMID 21843810]; benzo[a]pyrene diol epoxide I [PMID 19150397]; benzo[e]pyrene [PMID 30157460]; bisphenol A [PMID 28628672, 29275510, 30816183, 31601247]; carbamazepine [PMID 25979313]; copper(II) sulfate [PMID 19549813]; crocidolite asbestos [PMID 29523930]; crotonaldehyde [PMID 20471460]; cyclosporin A [PMID 25562108]; dexamethasone [PMID 28628672].
ANKFY1 is affected by dicrotophos [PMID 28302478]; doxorubicin [PMID 29803840]; fulvestrant [PMID 31601247]; indometacin [PMID 28628672]; ivermectin [PMID 32959892]; methapyrilene [PMID 30157460]; ozone [PMID 32699268]; paracetamol [PMID 21420995, 22230336]; silicon dioxide [PMID 25895662]; sodium arsenite [PMID 30528433]; sunitinib [PMID 31533062]; volatile organic compound [PMID 32699268].
ANKFY1 is in a complex with G3BP1; RORA.